MNXR147715: N-Acylneuraminate-9-phosphate phosphohydrolase

Reaction: N-Acylneuraminate (MNXM731946) + phosphate (MNXM9) = an N-acylneuraminate 9-phosphate (MNXM733301) + H2O (WATER)
Not balanced or not checked.
Compounds:
- N-Acylneuraminate (MNXM731946; seedM:cpd00459), C10H15NO9*, charge -1, SMILES [*]C(=O)N[C@H]1[C@H]([C@H](O)[C@H](O)CO)OC(O)(C(=O)[O-])C[C@@H]1O
- phosphate (MNXM9; chebi:43474), HO4P, charge -2, SMILES [H]OP(=O)([O-])[O-]
- an N-acylneuraminate 9-phosphate (MNXM733301; chebi:57537), C10H14NO12P*, charge -3, SMILES [*]C(=O)N[C@H]1[C@H]([C@H](O)[C@H](O)COP(=O)([O-])[O-])OC(O)(C(=O)[O-])C[C@@H]1O
- H2O (WATER; mnx:WATER), H2O, charge 0, SMILES [H]O[H]
EC numbers: 3.1.3.29 (N-acylneuraminate-9-phosphatase)

The same reaction in each source database:
- ModelSEED rxn01890 (N-Acylneuraminate-9-phosphate phosphohydrolase; R02597): H2O + N-Acylneuraminate 9-phosphate = Phosphate + N-Acylneuraminate
